PPARD (peroxisome proliferator activated receptor delta)
Homo sapiens, TRRUST v2

Content: regulatory links found by sentence-based text mining and checked by hand

Activated targets (7):
- CAT (catalase): PMID 18048767
- LPL (lipoprotein lipase): PMID 10634806
- PDK4 (pyruvate dehydrogenase kinase 4): PMID 15955060
- SAT1 (spermidine/spermine N1-acetyltransferase 1): PMID 14506281
- SOD1 (superoxide dismutase 1): PMID 18048767
- TIMP1 (TIMP metallopeptidase inhibitor 1): PMID 17511960
- TXN (thioredoxin): PMID 18048767

Repressed targets (3):
- ANG (angiogenin): PMID 17511960
- ANGPTL4 (angiopoietin like 4): PMID 15190076
- HSD11B2 (hydroxysteroid 11-beta dehydrogenase 2): PMID 15591138
